Caption: Routes towards clearance or persistence of senescence in vivo. Senescent cells can be generated in response to multiple physiological and pathological stimuli. The canonical pathway involves the onset of acute senescence—a state associated with leukocyte recruitment and clearance of senescence—as seen in development and wound healing in vivo. With advancing age and in response to other stimuli there is often incomplete clearance of senescent cells, which undergo further phenotypic alterations, upregulate SASP release, nuclear remodeling, and alter the expression of multiple genes including Lamin B1 and β-gal. These chronically senescent cells appear resistant to apoptosis and phagocytosis, and are believed to mediate organ dysfunction and fibrosis via their secretory phenotype. Whether these altered outcomes reflect altered initial stimuli, the cell type, the age of the subject, or other unknown factors remain incompletely understood.
Paper: Cellular Senescence and Senotherapies in the Kidney: Current Evidence and Future Directions. Marie Helena Docherty, et al. Front Pharmacol. 2020;11:755. PMC7264097, F2
Pathway figure: Routes towards clearance or persistence of senescence in vivo
